Organism: Latilactobacillus sakei subsp. sakei (strain 23K) (Lactobacillus sakei subsp. sakei)

Sub-pathway: N-acetyl-alpha-D-glucosamine 1-phosphate from alpha-D-glucosamine 6-phosphate (route II)
Step 2 of 2: Bifunctional protein GlmU, gene glmU (LCA_1648), UniProt Q38V29, EC 2.7.7.23, 2.3.1.157
  alpha-D-glucosamine 1-phosphate + acetyl-CoA = N-acetyl-alpha-D-glucosamine 1-phosphate + CoA + H(+) [RHEA:13725]
  N-acetyl-alpha-D-glucosamine 1-phosphate + UTP + H(+) = UDP-N-acetyl-alpha-D-glucosamine + diphosphate [RHEA:13509]
  Cofactors: Mg(2+)
  Location: Cytoplasm
  Function: Catalyzes the last two sequential reactions in the de novo biosynthetic pathway for UDP-N-acetylglucosamine (UDP-GlcNAc). The C-terminal domain catalyzes the transfer of acetyl group from acetyl coenzyme A to glucosamine-1-phosphate (GlcN-1-P) to produce N-acetylglucosamine-1-phosphate (GlcNAc-1-P), which is converted into UDP-GlcNAc by the transfer of uridine 5-monophosphate (from uridine 5-triphosphate), a reaction catalyzed by the N-terminal domain.
  Evidence for the pathway: by sequence model

Sub-pathway: UDP-N-acetyl-alpha-D-glucosamine from N-acetyl-alpha-D-glucosamine 1-phosphate
Step 1 of 1: Bifunctional protein GlmU, gene glmU (LCA_1648), UniProt Q38V29, EC 2.7.7.23, 2.3.1.157
  alpha-D-glucosamine 1-phosphate + acetyl-CoA = N-acetyl-alpha-D-glucosamine 1-phosphate + CoA + H(+) [RHEA:13725]
  N-acetyl-alpha-D-glucosamine 1-phosphate + UTP + H(+) = UDP-N-acetyl-alpha-D-glucosamine + diphosphate [RHEA:13509]
  Cofactors: Mg(2+)
  Location: Cytoplasm
  Evidence for the pathway: by sequence model

Pathway: UDP-N-acetyl-alpha-D-glucosamine biosynthesis (nucleotide-sugar biosynthesis) in Latilactobacillus sakei subsp. sakei (strain 23K) (Lactobacillus sakei subsp. sakei).
